L-galactose 1-dehydrogenase (NADP+)
EC 1.1.1.445
Also called: lgaA (gene name); Bvu0219

## Orthologs
L-galactose 1-dehydrogenase (NADP+) (lgaA, K23003)
